FAM50A: pathway-derived functional interactions
Reactome functional interaction network. Organism: Homo sapiens.

FAM50A acts on [catalysis, same complex, shared input] C9ORF78, LENG1, NKAP.
FAM50A acts on [catalysis, shared input] CWF19L2, GCFC2, TFIP11.
FAM50A acts on and is acted on by [catalysis, same complex, shared input] DHX15.
FAM50A is acted on by [catalysis, same complex, shared input] ACIN1, ALYREF, AQR, BCAS2, BUD31, CASC3, CCDC12, CDC40, CDC5L, CHERP, CRNKL1, CTNNBL1, CWC15, CWC22, DDX39B, DDX46, DDX5, EFTUD2, EIF4A3, FUS, GTF2F1, GTF2F2, HNRNPA1, HNRNPA2B1, HNRNPA3, HNRNPC, HNRNPD, HNRNPF, HNRNPH1, HNRNPH2, HNRNPK, HNRNPL, HNRNPM, HNRNPR, HNRNPU, HSPA8, ISY1, MAGOH, MAGOHB, MTREX, NCBP1, NCBP2, PCBP1, PCBP2, PHF5A, PLRG1, PNN, POLR2A, POLR2B, POLR2C, POLR2D, POLR2E, POLR2F, POLR2G, POLR2H, POLR2I, POLR2J, POLR2K, POLR2L, PPIE, PPIG, PPIL1, PPIL2, PPIL3, PPIL4, PPWD1, PQBP1, PRCC, PRPF19, PRPF8, PTBP1, PUF60, RBM10, RBM17, RBM22, RBM8A, RBMX, RNPS1, SAP18, SMNDC1, SNRNP200, SNRNP40, SNRPA1, SNRPB, SNRPB2, SNRPD1, SNRPD2, SNRPD3, SNRPE, SNRPF, SNRPG, SNRPN, SNW1, SRRM1, SRRM2, SRRT, SRSF1, SRSF10, SRSF11, SRSF12, SRSF2, SRSF3, SRSF4, SRSF5, SRSF6, SRSF7, SRSF8, SRSF9, SYF2, TRA2B, U2SURP, UPF3B, WBP11, XAB2, YBX1, ZNF830.
FAM50A is acted on by [catalysis, shared input] CWC25, DHX35, DHX38, GPATCH1, NSRP1, WDR70, YJU2.
FAM50A is functionally linked, without direction, to [same complex, shared input] CACTIN, DDX41, DHX8, FAM32A, PRKRIP1, PRPF18, SDE2, SLU7, STEEP1.